Caption: Proposed ulvan degradation pathway in Pseudoalteromonas marina from the extracellular to cytoplasmic environment. Schematic representation of the proposed ulvan utilization system based on genomic analysis of contig 3. The pathway illustrates the sequential process of ulvan degradation, beginning with extracellular depolymerization by secreted ulvan lyases (PmUL24, PmUL25, PmUL40), followed by oligosaccharide transport across the outer membrane via TonB-dependent transporters (TBDT) and inner membrane transport through specific ATP-binding cassette (ABC) transporters or Tripartite ATP-independent periplasmic (TRAP) transporter. Within the periplasmic and cytoplasmic environments, oligosaccharides undergo further processing by intracellular glycoside hydrolases and sulfatases to release monosaccharides and sulfate groups. Arrows indicate the direction of substrate flow and enzymatic conversions. Gene designations correspond to annotations from contig 3 of the P. marina genome, demonstrating the organization of the ulvan utilization gene cluster and the coordinated modeled metabolic pathway for ulvan depolymerization
Paper: Biocatalytic ulvan degradation by Pseudoalteromonas marina: exploring a marine polysaccharide bioconversion system. Navindu Dinara Gajanayaka, et al. Microb Cell Fact. 2026;25(NA). PMC13050008, F7
Pathway figure: Proposed ulvan degradation pathway in Pseudoalteromonas marina from the extracellular to cytoplasmic environment
